Organism: Homo sapiens
Source: PhosphoSitePlus regulatory sites

Modified sites with a known effect (5):
- T412 phosphorylation: QPLGPPAtPPGSPPC | function: molecular association, regulation | protein binding: PIN1 (induced) | PMID 10504341
- S416 phosphorylation: PPATPPGsPPCSLLL | function: molecular association, regulation | protein binding: PIN1 (induced) | PMID 10504341
- S441 phosphorylation: DSLGPSLsPEAVLAR | function: molecular association, regulation | protein binding: PIN1 (induced) | PMID 10504341
- T455 phosphorylation: RTVGSTStPRSRCTP | function: molecular association, regulation | protein binding: PIN1 (induced) | PMID 10504341
- T461 phosphorylation: STPRSRCtPRDALDL | function: molecular association, regulation | protein binding: PIN1 (induced) | PMID 10504341

Protein: PKMYT1 (protein kinase, membrane associated tyrosine/threonine 1)
Protein type: EC 2.7.11.1; KINASE; Kinase, protein; Protein kinase, Other; Protein kinase, Ser/Thr (non-receptor); Protein kinase, dual-specificity (non-receptor)
UniProt: Q99640
